# Ketipramine fumarate (USAN)
KEGG drug D04652

Properties:
Formula: C19H22N2O. C4H4O4
Exact mass: 410.1842
Mol weight: 410.46

Efficacy:
Antidepressant

Class:
Neuropsychiatric agent
DG01728  Tricyclic antidepressant

Classification:
Drug groups > Neuropsychiatric agent > DG01728  Tricyclic antidepressant

Cross-references:
CAS: 17243-32-2
PubChem: 47206495
LigandBox: D04652
J-GLOBAL: J243.855K
